A compound

## Properties
Formula: C45H72O16
Exact mass: 868.4820
Mol weight: 869.04

## Classification
Phytochemical compounds > Terpenoids > Triterpenoids (C30) > Protostanes
Glycosides > O-glycosides > Saponins > Triterpenoid

This compound is Astragaloside I.
KEGG compound C17797

## Cross-references
PubChem: 163311820
KNApSAcK: C00050007
